MNXR178307: RXN-9125.c

Reaction: robustaquinone C (MNXM81040) = robustaquinone E (MNXM81042)
Not balanced or not checked.

The same reaction in each source database:
- ModelSEED rxn28443 (RXN-9125.c): 2,8-dihydroxy-1,3-dimethoxyanthraquinone = 2,5,8-trihydroxy-1,3-dimethoxyanthraquinone
